Pathway: CMP-3-deoxy-D-manno-octulosonate biosynthesis
Organism: Acaryochloris marina (strain MBIC 11017)

Class: Nucleotide-sugar biosynthesis

Sub-pathway: CMP-3-deoxy-D-manno-octulosonate from 3-deoxy-D-manno-octulosonate and CTP
Step 1 of 1: 3-deoxy-manno-octulosonate cytidylyltransferase, gene kdsB (AM1_2194), UniProt B0BZZ7, EC 2.7.7.38
  3-deoxy-alpha-D-manno-oct-2-ulosonate + CTP = CMP-3-deoxy-beta-D-manno-octulosonate + diphosphate [RHEA:23448]
  Location: Cytoplasm
  Function: Activates KDO (a required 8-carbon sugar) for incorporation into bacterial lipopolysaccharide in Gram-negative bacteria.
  Evidence for the pathway: by sequence model
